MNXR166373: 4-hydroxy-3-methylbut-2-enyl diphosphate reductase

Reaction: 2 oxidized [2Fe-2S]-[ferredoxin] + dimethylallyl diphosphate + H2O = 2 reduced [2Fe-2S]-[ferredoxin] + (2E)-4-hydroxy-3-methylbut-2-enyl diphosphate
Not balanced or not checked.
Compounds:
- oxidized [2Fe-2S]-[ferredoxin] (MNXM1089881; rheaG:10000)
- dimethylallyl diphosphate (MNXM132; chebi:57623), C5H9O7P2, charge -3, SMILES CC(C)=CCOP(=O)([O-])OP(=O)([O-])[O-]
- H2O (WATER; mnx:WATER), H2O, charge 0, SMILES [H]O[H]
- reduced [2Fe-2S]-[ferredoxin] (MNXM1089882; rheaG:10001)
- (2E)-4-hydroxy-3-methylbut-2-enyl diphosphate (MNXM1370498; chebi:128753), C5H9O8P2, charge -3, SMILES C/C(=C\COP(=O)([O-])OP(=O)([O-])[O-])CO
EC numbers: 1.17.7.4 (4-hydroxy-3-methylbut-2-enyl diphosphate reductase)

The same reaction in each source database:
- Rhea 24825: dimethylallyl diphosphate + 2 oxidized [2Fe-2S]-[ferredoxin] + H2O = (2E)-4-hydroxy-3-methylbut-2-enyl diphosphate + 2 reduced [2Fe-2S]-[ferredoxin] + 2 H(+)
